itgb1a (ZFIN:ZDB-GENE-060803-2)
Organism: Danio rerio
Type: Gene Ontology causal activity model

Annotated activities:
- itgb1a has fibronectin binding [PMID 19641014]
- itgb1a acts causally upstream of or within glial cell development [PMID 30924555]
- itgb1a acts causally upstream of or within retina development in camera-type eye [PMID 30924555]
- itgb1a acts causally upstream of or within positive regulation of sprouting angiogenesis [PMID 27780917]
- itgb1a has protein heterodimerization activity [PMID 19747169]